IL24: innate immunity interactions
Curated in InnateDB. Organism: Homo sapiens.

Complex of 3 interactors (physical association). saturation binding, fibroblast, kidney, PMID 11706020
H2AFY interacts with IL24 (physical association; IL24 dna). chromatin immunoprecipitation assay, epithelial cell, breast adenocarcinoma cell line, PMID 24752897
IL20RB interacts with IL24 (physical association). saturation binding, fibroblast, kidney, PMID 11706020
IL24 interacts with MIR203 (transcriptional regulation; MIR203 rna, IL24 rna). enzymatic study, epithelial cell, embryonic kidney cell line, PMID 22917968
PELP1 interacts with IL24 (physical association; IL24 dna). chromatin immunoprecipitation assay, epithelial cell, breast adenocarcinoma cell line, PMID 24752897